4alpha-formyl-4beta-methyl-5alpha-cholesta-8-en-3beta-ol (cpd25360) in ModelSEED biochemistry

formula C29H48O2, charge 0, mass 428.0; SMILES CC(C)CCC[C@@H](C)[C@H]1CC[C@H]2C3=C(CC[C@]12C)[C@@]1(C)CC[C@H](O)[C@@](C)(C=O)[C@@H]1CC3; InChIKey WWTBBRMTEFBUND-WKYRUEGDSA-N

Synonyms: (3beta,4alpha,5alpha)-3-hydroxy-4-methylcholest-8-ene-4-carbaldehyde; 3beta-hydroxy-4-methyl-5alpha-cholest-8-ene-4alpha-carbaldehyde; 4alpha-hydroxyformyl-4beta-methyl-5alpha-cholest-8-en-3beta-ol

MetaCyc CPD-8612; ChEBI 87046

Formed in:
- O2 + H+ + 4alpha-hydroxymethyl-4beta-methyl-5alpha-cholesta-8-en-3beta-ol + NADH-P-OR-NOP <=> 2 H2O + 4alpha-formyl-4beta-methyl-5alpha-cholesta-8-en-3beta-ol + NAD-P-OR-NOP (rxn26806, EC 1.14.13.72)
- NADH + O2 + 4alpha-hydroxymethyl-4beta-methyl-5alpha-cholesta-8-en-3beta-ol <=> NAD + 4alpha-formyl-4beta-methyl-5alpha-cholesta-8-en-3beta-ol (rxn31019)
- NADPH + O2 + 4alpha-hydroxymethyl-4beta-methyl-5alpha-cholesta-8-en-3beta-ol <=> NADP + 4alpha-formyl-4beta-methyl-5alpha-cholesta-8-en-3beta-ol (rxn31020)
- NADPH + O2 + H+ + 4alpha-hydroxymethyl-4beta-methyl-5alpha-cholesta-8-en-3beta-ol => 2 H2O + NADP + 4alpha-formyl-4beta-methyl-5alpha-cholesta-8-en-3beta-ol (rxn37467, EC 1.14.13.72)
- NADH + O2 + H+ + 4alpha-hydroxymethyl-4beta-methyl-5alpha-cholesta-8-en-3beta-ol => 2 H2O + NAD + 4alpha-formyl-4beta-methyl-5alpha-cholesta-8-en-3beta-ol (rxn37468, EC 1.14.13.72)
- O2 + 2 H+ + 4alpha-hydroxymethyl-4beta-methyl-5alpha-cholesta-8-en-3beta-ol + 2 FERROCYTOCHROME-B5 <=> 2 H2O + 4alpha-formyl-4beta-methyl-5alpha-cholesta-8-en-3beta-ol + 2 FERRICYTOCHROME-B5 (rxn40495)
- O2 + 2 H+ + 4alpha-hydroxymethyl-4beta-methyl-5alpha-cholesta-8-en-3beta-ol + 2 Fe(II)-[cytochrome b5] <=> 2 H2O + 4alpha-formyl-4beta-methyl-5alpha-cholesta-8-en-3beta-ol + 2 Fe(III)-[cytochrome b5] (rxn52354)
Consumed in:
- O2 + 4alpha-formyl-4beta-methyl-5alpha-cholesta-8-en-3beta-ol + NADH-P-OR-NOP <=> H2O + 4alpha-carboxy-4beta-methyl-5alpha-cholesta-8-en-3beta-ol + NAD-P-OR-NOP (rxn26827, EC 1.14.13.72)
- NADH + O2 + 4alpha-formyl-4beta-methyl-5alpha-cholesta-8-en-3beta-ol => H2O + NAD + 4alpha-carboxy-4beta-methyl-5alpha-cholesta-8-en-3beta-ol (rxn31021, EC 1.14.13.72)
- NADPH + O2 + 4alpha-formyl-4beta-methyl-5alpha-cholesta-8-en-3beta-ol => H2O + NADP + 4alpha-carboxy-4beta-methyl-5alpha-cholesta-8-en-3beta-ol (rxn31022, EC 1.14.13.72)
- O2 + H+ + 4alpha-formyl-4beta-methyl-5alpha-cholesta-8-en-3beta-ol + 2 FERROCYTOCHROME-B5 <=> H2O + 4alpha-carboxy-4beta-methyl-5alpha-cholesta-8-en-3beta-ol + 2 FERRICYTOCHROME-B5 (rxn47955)
- O2 + H+ + 4alpha-formyl-4beta-methyl-5alpha-cholesta-8-en-3beta-ol + 2 Fe(II)-[cytochrome b5] <=> H2O + 4alpha-carboxy-4beta-methyl-5alpha-cholesta-8-en-3beta-ol + 2 Fe(III)-[cytochrome b5] (rxn52355)